Relations of Homo sapiens EPB41 in Comparative Toxicogenomics Database, through Pathway Commons
This database curates links between chemicals and genes. Its gene-to-gene pairs are inferred by rule, often only because both genes are linked to the same chemical, so the cited papers may not show a direct effect.

EPB41 has its expression controlled by FGF2 [PMID 37664457]; PPARA [PMID 19710929].
EPB41 has its state changed by ABCB1 [PMID 25728017, 28903495]; ALAD [PMID 16341691, 19515364, 20510440, 28903495, 30025905, 30081045]; ALDH2 [PMID 28212632, 28903495]; BACH1 [PMID 28903495, 36096218]; GCLM [PMID 25728017, 28903495]; GSTT1 [PMID 25728017, 28903495]; HECTD4 [PMID 28212632, 28903495]; MT2A [PMID 22005883, 28903495]; MYL2 [PMID 28212632, 28903495]; SLC11A2 [PMID 25483413, 28903495]; SLC4A7 [PMID 17687451, 28903495]; STIM1 [PMID 24953315, 28903495]; TRPC1 [PMID 24953315, 28903495]; VDR [PMID 19515364, 20692022, 23433214, 28903495].
EPB41 is affected by 4,4'-sulfonyldiphenol [PMID 31601247]; 5-aza-2'-deoxycytidine [PMID 17145863]; Arsenic [PMID 25304211]; CGP 52608 [PMID 28238834]; FR900359 [PMID 37730182]; Nor-9-carboxy-delta9-THC [PMID 30521419]; all-trans-retinoic acid [PMID 33167477]; aristolochic acid A [PMID 33212167]; benzo[a]pyrene [PMID 27901495, 32234424]; bisphenol A [PMID 25181051, 27685785, 30816183, 31601247, 33376534]; butanal [PMID 26079696]; caffeine [PMID 35688186]; chromium(6+) [PMID 27793765]; coumarin [PMID 35688186]; cyclosporin A [PMID 20106945, 27989131]; diuron [PMID 35967413]; gallic acid [PMID 34408198]; gold molecular entity [PMID 34973136]; lead(0) [PMID 28903495]; paracetamol [PMID 21420995, 22230336, 29067470]; pirinixic acid [PMID 19710929]; potassium chromate [PMID 22714537]; sodium arsenite [PMID 28589171, 29301061, 34032870]; sunitinib [PMID 31533062]; trichostatin A [PMID 28542535].
EPB41 is affected by valproic acid [PMID 17292431, 17963808, 23179753, 23527032, 25979313, 28001369 and 1 more]; vorinostat [PMID 27188386].
EPB41 is in a complex with RORA.